Organism: Escherichia coli O7:K1 (strain IAI39 / ExPEC)

Member: L-fucose mutarotase, gene fucU (ECIAI39_3226), UniProt B7NVV2, EC 5.1.3.29
  alpha-L-fucose = beta-L-fucose [RHEA:25580]
  Location: Cytoplasm
  Function: Involved in the anomeric conversion of L-fucose.
  Evidence for the pathway: by sequence model

Pathway: L-fucose metabolism (carbohydrate metabolism) in Escherichia coli O7:K1 (strain IAI39 / ExPEC).
